ZNF845: pathway-derived functional interactions
Reactome functional interaction network. Organism: Homo sapiens.

- ZNF845 is acted on by [expression control] ELF1.